Pathway figure: Summary of putative mechanisms linking TGR5-mTORC1 signaling pathway and GLP-1 production after Roux-en-Y gastric bypass.After RYGB, circulating bile acids and ileal TGR5 are elevated, whereas FXR is down-regulated
Paper: Takeda G Protein-Coupled Receptor 5-Mechanistic Target of Rapamycin Complex 1 Signaling Contributes to the Increment of Glucagon-Like Peptide-1 Production after Roux-en-Y Gastric Bypass. Hening Zhai, et al. EBioMedicine. 2018 Jun;32:201-214. PMC6020750, F8
Text mining of the figure suggests these Homo sapiens genes: NR1H4, GCG, RPTOR

Caption: Summary of putative mechanisms linking TGR5-mTORC1 signaling pathway and GLP-1 production after Roux-en-Y gastric bypass.After RYGB, circulating bile acids and ileal TGR5 are elevated, whereas FXR is down-regulated. This concurrent increase of TGR5 and decrease of FXR stimulates mTORC1 signaling, leading to the subsequent stimulation of GLP-1 production.
